Regulator: VAX2 (ventral anterior homeobox 2)
Species: Homo sapiens
Database: CollecTRI2
Regulator class: DNA-binding transcription factor
Content: signed links from curated resources and from text mining of abstracts (ExTRI2); counts in brackets are statements of an increase or a decrease

Repressed targets (6):
- EFNB2 (ephrin B2): ExTRI2; PMID 11830579
- EPHB1 (EPH receptor B1): ExTRI2; PMID 22183394
- EPHB2 (EPH receptor B2): ExTRI2; PMID 11830579, 22183394, 11830578
- LINC01189 (long independently transcribed non-coding RNA 1189): ExTRI2 (0 up, 2 down); PMID 37865686
- PAX6 (paired box 6): ExTRI2, GEREDB (0 up, 2 down); PMID 17043310, 32920601
- TCF7L2 (transcription factor 7 like 2): ExTRI2; PMID 21896652

Targets with no sign in the literature, given a positive sign by the database's default rules (6):
- OPN1MW (opsin 1, medium wave sensitive): ExTRI2; PMID 21148184
- OPN1SW (opsin 1, short wave sensitive): ExTRI2; PMID 21148184
- EPHB3 (EPH receptor B3): ExTRI2; PMID 22183394, 11830578
- EMX1 (empty spiracles homeobox 1): ExTRI2; PMID 10485894
- FADD (Fas associated via death domain): ExTRI2; PMID 22357656
- ALDH1A3 (aldehyde dehydrogenase 1 family member A3): GEREDB; PMID 18406560
